One subsystem of Ankrah2021 - Genome scale metabolic model of Drosophila gut microbe Acetobacter tropicalis (BioModels MODEL2002040004), a genome-scale metabolic model of Acetobacter tropicalis: 2 reactions and 2 genes.

1. Aldehyde dehydrogenase (phenylacetaldehyde, NAD), EC 1.2.1.39, 1.2.1.5
   H2O + NAD+ + Phenylacetaldehyde <=> 2 H+ + NADH + Phenylacetic acid  (cytoplasm)
   Genes: AtDm6_1965

2. PPOO, EC 1.13.11.27
   O2 + Phenylpyruvate => 2-Hydroxyphenylacetate + CO2  (cytoplasm)
   Genes: AtDm6_2510

Genes: AtDm6_1965, AtDm6_2510

Subsystem: Phenylalanine metabolism